tetrahydropyrenophorol biosynthetic gene cluster (FunBGCs FBGC00700)

Organism: Exserohilum sp. SCSIO 41009
Core enzymes: HR-PKS

Genes, in cluster order
- pylA (WWC82057.1): polyketide synthase PylA
- pylB (WWC82058.1): thioesterase PylB
- pylF (WWC82059.1): major facilitator superfamily transporter PylF
- pylC (WWC82060.1): cytochrome P450 monooxygenase PylC
- pylD (WWC82061.1): short-chain dehydrogenase/reductase PylD
- pylE (WWC82062.1): FAD-linked oxidoreductase PylE

References: PMID 38377309, doi:10.1021/acs.orglett.4c00008